LINC01581 (Homo sapiens): relations recorded in Comparative Toxicogenomics Database

LINC01581 is affected by aflatoxin B1 [PMID 30157460].